Reaction: uridine [side 1] + Na(+) [side 2] = uridine [side 2] + Na(+) [side 1]
Mass and charge balanced. Transport between compartments.
Compounds:
- uridine (MNXM1103104; chebi:16704), C9H12N2O6, charge 0, SMILES O=C1C=CN([C@@H]2O[C@H](CO)[C@@H](O)[C@H]2O)C(=O)N1
- Na(+) (MNXM27; chebi:29101), Na, charge 1, SMILES [Na+]

The same reaction in each source database:
- SABIO-RK: Na+ [outside] + Uridine [inside] <=> Na+ [inside] + Uridine [outside]

Names: 14422

Source identifiers: SABIO-RK 14422#2
MetaNetX MNXR172286
